Phosphorylation: reactions of human microbiome metabolites

Source: MiMeDB, the Microbial Metabolites Database

Reactions (main precursor => main product):
Carbon dioxide => Carbamic acid; enzyme: Carbamate kinase; found in 1 microbe, among them Escherichia coli; source PathBank
L-Aspartic acid => L-Aspartyl-4-phosphate; enzyme: Lysine-sensitive aspartokinase 3; found in 1 microbe, among them Escherichia coli; source PathBank
Fructose 6-phosphate => Fructose 1,6-bisphosphate; enzyme: ATP-dependent 6-phosphofructokinase isozyme 2; found in 1 microbe, among them Escherichia coli; source PathBank
Glyceric acid 1,3-biphosphate => 3-Phosphoglyceric acid; enzyme: Phosphoglycerate kinase; found in 1 microbe, among them Escherichia coli; source PathBank
Phosphoenolpyruvic acid => Pyruvic acid; enzyme: Pyruvate kinase I; found in 1 microbe, among them Escherichia coli; source PathBank
N-Acetyl-L-glutamic acid => N-Acetyl-L-glutamyl 5-phosphate; enzyme: Acetylglutamate kinase; found in 1 microbe, among them Escherichia coli; source PathBank
3-Dehydro-L-gulonate => 3-Keto-L-gulonate 6-phosphate; enzyme: L-xylulose/3-keto-L-gulonate kinase; found in 1 microbe, among them Escherichia coli; source PathBank
Glyceric acid => 2-Phosphoglyceric acid; enzyme: Glycerate 2-kinase; found in 1 microbe, among them Escherichia coli; source PathBank
Adenosine phosphosulfate => Phosphoadenosine phosphosulfate; enzyme: Adenylyl-sulfate kinase; found in 1 microbe, among them Escherichia coli; source PathBank
Shikimic acid => Shikimate 3-phosphate; enzyme: Shikimate kinase 2; found in 1 microbe, among them Escherichia coli; source PathBank
L-Homoserine => O-Phosphohomoserine; enzyme: Homoserine kinase; found in 1 microbe, among them Escherichia coli; source PathBank
Oxalacetic acid => Phosphoenolpyruvic acid; enzyme: Phosphoenolpyruvate carboxykinase (ATP); found in 1 microbe, among them Escherichia coli; source PathBank
3-Phosphoglyceric acid => Glyceric acid 1,3-biphosphate; enzyme: Phosphoglycerate kinase; found in 1 microbe, among them Escherichia coli; source PathBank
2-Keto-3-deoxy-D-gluconic acid => 2-Dehydro-3-deoxy-D-galactonate 6-phosphate; enzyme: 2-dehydro-3-deoxygalactonokinase; found in 1 microbe; source PathBank
D-tagatofuranose 6-phosphate => D-Tagatose 1,6-bisphosphate; enzyme: ATP-dependent 6-phosphofructokinase isozyme 2; found in 1 microbe, among them Escherichia coli; source PathBank
D-Galactose => Galactose 1-phosphate; enzyme: Galactokinase; found in 1 microbe, among them Escherichia coli; source PathBank
Amylose => aldehydo-D-allose 6-phosphate; enzyme: D-allose kinase; found in 1 microbe, among them Escherichia coli; source PathBank
L-rhamnulofuranose => L-Rhamnulose 1-phosphate; enzyme: L-Rhamnulokinase; found in 1 microbe, among them Escherichia coli; source PathBank
L-Fuculose => L-Fuculose 1-phosphate; enzyme: L-fuculokinase; found in 1 microbe, among them Escherichia coli; source PathBank
Glyceric acid => 3-Phosphoglyceric acid; enzyme: Glycerate 2-kinase; found in 1 microbe, among them Escherichia coli; source PathBank
Pantothenic acid => D-4'-Phosphopantothenate; enzyme: Pantothenate kinase; found in 1 microbe, among them Escherichia coli; source PathBank
Dephospho-CoA => Hydrogen Ion; enzyme: Dephospho-CoA kinase; found in 1 microbe, among them Escherichia coli; source PathBank
Quinolinic acid => Nicotinamide ribotide; enzyme: Nicotinate-nucleotide pyrophosphorylase [carboxylating]; found in 1 microbe, among them Escherichia coli; source PathBank
lipid A disaccharide (E. coli) => (2-N,3-O-bis(3-Hydroxytetradecanoyl)-4-O-phosphono-beta-D-glucosaminyl)-(1->6)-(2-N,3-O-bis(3-hydroxytetradecanoyl)-beta-D-glucosaminyl phosphate); enzyme: Tetraacyldisaccharide 4'-kinase; found in 1 microbe, among them Escherichia coli; source PathBank
glucosyl-(heptosyl)2-Kdo2-lipid A => glucosyl-(heptosyl)2-Kdo2-lipid A-phosphate; enzyme: Lipopolysaccharide core heptose(I) kinase rfaP; found in 1 microbe, among them Escherichia coli; source PathBank
glucosyl-(heptosyl)3-Kdo2-lipid A-phosphate => glucosyl-(heptosyl)3-Kdo2-lipid A-bisphosphate; enzyme: Lipopolysaccharide core heptose(II) kinase rfaY; found in 1 microbe, among them Escherichia coli; source PathBank
2-Keto-3-deoxy-D-gluconic acid => 2-Keto-3-deoxy-6-phosphogluconic acid; enzyme: 2-dehydro-3-deoxygluconokinase; found in 1 microbe; source PathBank
(2R,4S)-2-Methyl-2,3,3,4-tetrahydroxytetrahydrofuran => (4S)-4-hydroxy-2,3-pentanedione 5-phosphate; enzyme: Autoinducer-2 kinase; found in 1 microbe, among them Escherichia coli; source PathBank
D-Glucose => beta-D-Glucose 6-phosphate; enzyme: Glucokinase; found in 1 microbe, among them Escherichia coli; source PathBank
N-Acetyl-D-glucosamine => N-Acetyl-D-Glucosamine 6-Phosphate; enzyme: N-acetyl-D-glucosamine kinase; found in 1 microbe, among them Escherichia coli; source PathBank
Pyridoxine => Pyridoxine 5'-phosphate; enzyme: Pyridoxine/pyridoxal/pyridoxamine kinase; found in 1 microbe, among them Escherichia coli; source PathBank
Pyridoxal => Pyridoxal 5'-phosphate; enzyme: Pyridoxine/pyridoxal/pyridoxamine kinase; found in 1 microbe, among them Escherichia coli; source PathBank
Pyridoxamine => Pyridoxamine 5'-phosphate; enzyme: Pyridoxine/pyridoxal/pyridoxamine kinase; found in 1 microbe, among them Escherichia coli; source PathBank
Thiamine monophosphate => Thiamine pyrophosphate; enzyme: Thiamine-monophosphate kinase; found in 1 microbe, among them Escherichia coli; source PathBank
6-Hydroxymethyl dihydropterin => 6-Hydroxymethyl-dihydropterin pyrophosphate; enzyme: 2-amino-4-hydroxy-6-hydroxymethyldihydropteridine pyrophosphokinase; found in 1 microbe, among them Escherichia coli; source PathBank
alpha-D-ribose 5-phosphate => Phosphoribosyl pyrophosphate; enzyme: Ribose-phosphate pyrophosphokinase; found in 1 microbe, among them Escherichia coli; source PathBank
Ribose 1,5-bisphosphate => Phosphoribosyl pyrophosphate; enzyme: Ribose 1,5-bisphosphate phosphokinase PhnN; found in 1 microbe, among them Escherichia coli; source PathBank
Adenosine monophosphate => Adenosine triphosphate; enzyme: Adenylate kinase; found in 1 microbe, among them Escherichia coli; source PathBank
Guanosine monophosphate => Guanosine diphosphate; enzyme: Guanylate kinase; found in 1 microbe, among them Escherichia coli; source PathBank
Guanosine diphosphate => Guanosine triphosphate; enzyme: Nucleoside diphosphate kinase; found in 1 microbe, among them Escherichia coli; source PathBank
Adenosine triphosphate => dGTP; enzyme: Nucleoside diphosphate kinase; found in 1 microbe, among them Escherichia coli; source PathBank
Adenosine triphosphate => dATP; enzyme: Nucleoside diphosphate kinase; found in 1 microbe, among them Escherichia coli; source PathBank
beta-D-Fructofuranose 1-phosphate => Fructose 1,6-bisphosphate; enzyme: 1-phosphofructokinase; found in 1 microbe, among them Escherichia coli; source PathBank
Glycerol => Glycerol 3-phosphate; enzyme: Glycerol kinase; found in 1 microbe, among them Escherichia coli; source PathBank
Propanoyl phosphate => Propionic acid; enzyme: Acetate kinase; found in 1 microbe, among them Escherichia coli; source PathBank
D-Fructose => beta-D-Fructofuranose 6-phosphate; enzyme: Fructokinase; found in 1 microbe, among them Escherichia coli; source PathBank
Amylose => Glycogen; enzyme: Maltodextrin phosphorylase; found in 1 microbe, among them Escherichia coli; source PathBank
D-Fructose => Sucrose; enzyme: Glucosylglycerate phosphorylase; found in 1 microbe, among them Escherichia coli; source PathBank
Glycogen => Dextrin; enzyme: Glycogen phosphorylase; found in 1 microbe, among them Escherichia coli; source PathBank
Maltotetraose => Maltotriose; enzyme: Maltodextrin phosphorylase; found in 1 microbe, among them Escherichia coli; source PathBank
Uridine 5'-monophosphate => Uridine 5'-diphosphate; enzyme: Uridylate kinase; found in 1 microbe, among them Escherichia coli; source PathBank
Uridine 5'-diphosphate => Uridine triphosphate; enzyme: Nucleoside diphosphate kinase; found in 1 microbe, among them Escherichia coli; source PathBank
dCDP => dCTP; enzyme: Nucleoside diphosphate kinase; found in 1 microbe, among them Escherichia coli; source PathBank
dUDP => Deoxyuridine triphosphate; enzyme: Nucleoside diphosphate kinase; found in 1 microbe, among them Escherichia coli; source PathBank
dTDP => Thymidine 5'-triphosphate; enzyme: Nucleoside diphosphate kinase; found in 1 microbe, among them Escherichia coli; source PathBank
4-(Cytidine 5'-diphospho)-2-C-methyl-D-erythritol => 2-Phospho-4-(cytidine 5'-diphospho)-2-C-methyl-D-erythritol; enzyme: 4-diphosphocytidyl-2-C-methyl-D-erythritol kinase; found in 1 microbe, among them Escherichia coli; source PathBank
Adenosine triphosphate => Hydrogen Ion; enzyme: Stress response kinase A; found in 1 microbe, among them Escherichia coli; source PathBank
Pseudouridine => Pseudouridine 5'-phosphate; enzyme: Pseudouridine kinase; found in 1 microbe, among them Escherichia coli; source PathBank
1,6-Anhydro-N-acetylmuramate => MurNAc-6-P; enzyme: Anhydro-N-acetylmuramic acid kinase; found in 1 microbe, among them Escherichia coli; source PathBank
Riboflavin => Flavin mononucleotide; enzyme: Bifunctional riboflavin kinase/FMN adenylyltransferase; found in 1 microbe, among them Escherichia coli; source PathBank
Flavin mononucleotide => FAD; enzyme: Bifunctional riboflavin kinase/FMN adenylyltransferase; found in 1 microbe, among them Escherichia coli; source PathBank
Gluconic acid => 6-phospho-2-dehydro-D-gluconic acid; enzyme: Thermosensitive gluconokinase; found in 1 microbe, among them Escherichia coli; source PathBank
Uridine => Uracil; enzyme: Uridine phosphorylase; found in 1 microbe, among them Escherichia coli; source PathBank
4-Amino-2-methyl-5-phosphomethylpyrimidine => 4-amino-2-methyl-5-diphosphomethylpyrimidine; enzyme: Hydroxymethylpyrimidine/phosphomethylpyrimidine kinase; found in 1 microbe, among them Escherichia coli; source PathBank
N-Acetylmannosamine => N-Acetyl-D-mannosamine 6-phosphate; enzyme: N-acetylmannosamine kinase; found in 1 microbe, among them Escherichia coli; source PathBank
D-Ribulose => D-Ribulose-1-phosphate; enzyme: L-fuculokinase; found in 1 microbe, among them Escherichia coli; source PathBank
1-[(5-Amino-5-carboxypentyl)amino]-1-deoxyfructose => Fructoselysine-6-phosphate; enzyme: Fructoselysine 6-kinase; found in 1 microbe, among them Escherichia coli; source PathBank
Carbamoylphosphate => Carbon dioxide; enzyme: Carbamate kinase; found in 1 microbe; source PathBank
Deoxyuridine => dUMP; enzyme: Thymidine kinase; found in 1 microbe, among them Escherichia coli; source PathBank
Deoxyuridine => Uracil; enzyme: Thymidine phosphorylase; found in 1 microbe, among them Escherichia coli; source PathBank
Thymine => Thymidine; enzyme: Thymidine phosphorylase; found in 1 microbe, among them Escherichia coli; source PathBank
Thymidine => 5-Thymidylic acid; enzyme: Thymidine kinase; found in 1 microbe, among them Escherichia coli; source PathBank
1,6-Anhydro-N-acetyl-beta-muramate => N-Acetylmuramate 6-phosphate; enzyme: Anhydro-N-acetylmuramic acid kinase; found in 1 microbe, among them Escherichia coli; source PathBank
Thymidine => Thymine; enzyme: Thymidine phosphorylase; found in 1 microbe, among them Escherichia coli; source PathBank
Adenine => Adenosine; enzyme: Purine nucleoside phosphorylase DeoD-type; found in 1 microbe, among them Escherichia coli; source PathBank
Inosine => Hypoxanthine; enzyme: Purine nucleoside phosphorylase DeoD-type; found in 1 microbe, among them Escherichia coli; source PathBank
Inosine => Inosinic acid; enzyme: Guanosine-inosine kinase; found in 1 microbe, among them Escherichia coli; source PathBank
Guanosine => Guanosine monophosphate; enzyme: Guanosine-inosine kinase; found in 1 microbe; source PathBank